EC 3.1.4.11: phosphoinositide phospholipase C

Reaction catalysed:
- a 1,2-diacyl-sn-glycero-3-phospho-(1D-myo-inositol-4,5-bisphosphate) + H2O = 1D-myo-inositol 1,4,5-trisphosphate + a 1,2-diacyl-sn-glycerol + H(+)
Other names: 1-phosphatidyl-D-myo-inositol-4,5-bisphosphate inositoltrisphosphohydrolase; 1-phosphatidylinositol-4,5-bisphosphate phosphodiesterase; monophosphatidylinositol phosphodiesterase; phosphatidylinositol phospholipase C; phosphoinositidase C; PI-PLC; triphosphoinositide phosphodiesterase
Comments:
- These enzymes form some of the cyclic phosphate Ins(cyclic 1,2)P(4,5)P2 as well as Ins(1,4,5)P3.
- They show activity toward phosphatidylinositol, i.e., the activity of EC 4.6.1.13 in vitro at high calcium concentration.
Class: Hydrolases (EC 3.-.-.-) > Acting on ester bonds (EC 3.1.-.-) > Phosphoric diester hydrolases (EC 3.1.4.-)
Rhea reactions: a 1,2-diacyl-sn-glycero-3-phospho-(1D-myo-inositol-4,5-bisphosphate) + H2O = 1D-myo-inositol 1,4,5-trisphosphate + a 1,2-diacyl-sn-glycerol + H(+) (RHEA:33179)
Cofactors recorded on its proteins: Ca(2+) (62)

Swiss-Prot proteins (67 in 17 organisms):
- Arabidopsis thaliana (Mouse-ear cress): PLC1 (Q39032), PLC2 (Q39033), PLC3 (Q56W08), PLC4 (Q944C1), PLC5 (Q944C2), PLC6 (Q8GV43), PLC7 (Q9LY51), PLC8 (Q9STZ3), PLC9 (Q6NMA7)
- Bos taurus (Bovine): PLCB1 (P10894), PLCB4 (Q07722), PLCD1 (P10895), PLCD4 (P21671), PLCG1 (P08487), PLCZ1 (Q1RML2)
- Caenorhabditis elegans: egl-8 (G5EBH0), plc-1 (G5EFI8), plc-3 (Q22070)
- Candida albicans (Yeast): PLC1 (O13433)
- Danio rerio (Zebrafish) (Brachydanio rerio): plcd3a (A5D6R3)
- Dictyostelium discoideum (Social amoeba): plc (Q02158)
- Drosophila melanogaster (Fruit fly): Plc21C (P25455), norpA (P13217)
- Gallus gallus (Chicken): PLCZ1 (Q2VRL0)
- Homo sapiens (Human): PLCB1 (Q9NQ66), PLCB2 (Q00722), PLCB3 (Q01970), PLCB4 (Q15147), PLCD1 (P51178), PLCD3 (Q8N3E9), PLCD4 (Q9BRC7), PLCE1 (Q9P212), PLCG1 (P19174), PLCG2 (P16885), PLCH1 (Q4KWH8), PLCH2 (O75038), PLCZ1 (Q86YW0)
- Macaca fascicularis (Crab-eating macaque) (Cynomolgus monkey): PLCD4 (Q4R6L3), PLCZ1 (Q95JS1)
- Mus musculus (Mouse): Plcb1 (Q9Z1B3), Plcb2 (A3KGF7), Plcb3 (P51432), Plcd1 (Q8R3B1), Plcd3 (Q8K2J0), Plcd4 (Q8K3R3), Plce1 (Q8K4S1), Plcg1 (Q62077), Plcg2 (Q8CIH5), Plch1 (Q4KWH5), Plch2 (A2AP18), Plcz1 (Q8K4D7)
- Pongo abelii (Sumatran orangutan) (Pongo pygmaeus abelii): PLCD4 (Q5RET0)
- Rattus norvegicus (Rat): Plcb1 (P10687), Plcb2 (O89040), Plcb3 (Q99JE6), Plcb4 (Q9QW07), Plcd1 (P10688), Plcd4 (Q62711), Plce1 (Q99P84), Plcg1 (P10686), Plcg2 (P24135), Plcz1 (Q5FX52)
- Saccharomyces cerevisiae (strain ATCC 204508 / S288c) (Baker's yeast): PLC1 (P32383)
- Schizosaccharomyces pombe (strain 972 / ATCC 24843) (Fission yeast): plc1 (P40977)
- Sus scrofa (Pig): PLCD4 (Q8SPR7), PLCZ (Q7YRU3)
- Xenopus laevis (African clawed frog): plcd4 (Q32NH8)
